MNXR114419: reaction in the MetaNetX namespace

Reaction: 2-oxoglutarate + H(+) + Aminobacteriohopanetriol = Ribosylhopane + L-glutamate
Mass and charge balanced.
Compounds:
- 2-oxoglutarate (MNXM1368744; chebi:16810), C5H4O5, charge -2, SMILES O=C([O-])CCC(=O)C(=O)[O-]
- H(+) (MNXM1; mnx:PROTON), H, charge 1, SMILES [H+]
- Aminobacteriohopanetriol (MNXM734955; keggC:C21123), C35H63NO3, charge 0, SMILES C[C@H](CC[C@@H](O)[C@@H](O)[C@@H](O)CN)[C@H]1CC[C@]2(C)[C@H]3CC[C@@H]4[C@@]5(C)CCCC(C)(C)[C@@H]5CC[C@@]4(C)[C@]3(C)CC[C@@H]12
- Ribosylhopane (MNXM740414; keggC:C21118), C35H60O4, charge 0, SMILES C[C@H](CC[C@H]1OC(O)[C@H](O)[C@@H]1O)[C@H]1CC[C@]2(C)[C@H]3CC[C@@H]4[C@@]5(C)CCCC(C)(C)[C@@H]5CC[C@@]4(C)[C@]3(C)CC[C@@H]12
- L-glutamate (MNXM741173; chebi:29985), C5H8NO4, charge -1, SMILES [NH3+][C@@H](CCC(=O)[O-])C(=O)[O-]

The same reaction in each source database:
- KEGG R11118: Ribosylhopane + L-Glutamate <=> Aminobacteriohopanetriol + 2-Oxoglutarate
